Reaction: (4S)-limonene + H(+) + O2 + NADPH = (1S,6R)-isopiperitenol + NADP(+) + H2O
Mass and charge balanced.
Compounds:
- (4S)-limonene (MNXM1372148; chebi:15383), C10H16, charge 0, SMILES C=C(C)[C@@H]1CC=C(C)CC1
- H(+) (MNXM1; mnx:PROTON), H, charge 1, SMILES [H+]
- O2 (MNXM735438; chebi:15379), O2, charge 0, SMILES O=O
- NADPH (MNXM738702; chebi:57783), C21H26N7O17P3, charge -4, SMILES NC(=O)C1=CN([C@@H]2O[C@H](COP(=O)([O-])OP(=O)([O-])OC[C@H]3O[C@@H](N4C=NC5=C4N=CN=C5N)[C@H](OP(=O)([O-])[O-])[C@@H]3O)[C@@H](O)[C@H]2O)C=CC1
- (1S,6R)-isopiperitenol (MNXM2038; chebi:15406), C10H16O, charge 0, SMILES C=C(C)[C@H]1CCC(C)=C[C@@H]1O
- NADP(+) (MNXM5; chebi:58349), C21H25N7O17P3, charge -3, SMILES NC(=O)C1=CC=C[N+]([C@@H]2O[C@H](COP(=O)([O-])OP(=O)([O-])OC[C@H]3O[C@@H](N4C=NC5=C4N=CN=C5N)[C@H](OP(=O)([O-])[O-])[C@@H]3O)[C@@H](O)[C@H]2O)=C1
- H2O (WATER; mnx:WATER), H2O, charge 0, SMILES [H]O[H]

The same reaction in each source database:
- ModelSEED: NADPH + O2 + H+ + Limonene = H2O + NADP + (-)-trans-Isopiperitenol

Names: (-)-limonene,NADPH:oxygen oxidoreductase (3-hydroxylating); (-)-limonene 3-hydroxylase; (-)-limonene 3-monooxygenase; (S)-limonene 3-monooxygenase; (S)-limonene,NADPH:oxygen oxidoreductase (3-hydroxylating); R02469
EC numbers: 1.14.13.47 (Transferred entry: 1.14.14.99)
Source identifiers: ModelSEED rxn01787
MetaNetX MNXR147675
